Carotenoid Biosynthetic Pathway in Plants.The block in xanthophyll metabolism in the npq1 mutant, which lacks zeaxanthin due to a defect in the violaxanthin deepoxidase gene, is indicated by the symbol “npq1.”
Lutein Accumulation in the Absence of Zeaxanthin Restores Nonphotochemical Quenching in the Arabidopsis thaliana npq1 Mutant. Zhirong Li, et al. Plant Cell. 2009 Jun;21(6):1798-1812. PMC2714924, F1
